Deoxycholic Acid
Rattus norvegicus, Comparative Toxicogenomics Database, MeSH D003840

Deoxycholic Acid results in increased expression of mRNA:
- Abcb11, Nr0b2 (PMID 27743861)
- Bax (PMID 17881359)
- Ccnd1 (PMID 17431217)
- Tp53 (PMID 20137712)

Deoxycholic Acid results in decreased activity of protein:
- Cyp2a1, Cyp2c11, Cyp3a2 (PMID 8889968)
- Cyp7a1 (PMID 1175606)

Deoxycholic Acid results in decreased expression of mRNA:
- Cyp27a1 (PMID 7832767)
- Cyp3a2 (PMID 10453939)
- Nr1h4 (PMID 27743861)

Deoxycholic Acid results in decreased expression of protein:
- Cyp2c11, Cyp2c6, Cyp4a1 (PMID 10453939)

Deoxycholic Acid results in increased expression of protein:
- Bax (PMID 10510466)
- Ccnd1 (PMID 17431217)

Deoxycholic Acid results in increased activity of protein:
- Casp3 (PMID 20137712)
- Egfr (PMID 14747693)

Deoxycholic Acid results in increased phosphorylation of protein:
- Stk11 (PMID 27743861)

Interactions in context:
- [gluconic acid co-treated with Deoxycholic Acid] results in increased expression of ALDH1A2 mRNA (PMID 16556975)
- [gluconic acid co-treated with Deoxycholic Acid] results in increased expression of ARNT2 mRNA (PMID 16556975)
- [gluconic acid co-treated with Deoxycholic Acid] results in increased expression of ATP6V1F mRNA (PMID 16556975)
- [Deoxycholic Acid results in increased expression of CCND1 protein] which affects the localization of BAX protein (PMID 17431217)
- TP53 protein affects the reaction [[Deoxycholic Acid results in increased expression of CCND1 protein] which affects the localization of BAX protein] (PMID 17431217)
- Ursodeoxycholic Acid inhibits the reaction [Deoxycholic Acid results in increased expression of BAX mRNA] (PMID 20137712)
- Ursodeoxycholic Acid inhibits the reaction [Deoxycholic Acid results in increased expression of BAX protein] (PMID 10510466, 20137712, 9562975)
- Ursodeoxycholic Acid inhibits the reaction [Deoxycholic Acid results in increased activity of CASP3 protein] (PMID 20137712)
- Ursodeoxycholic Acid inhibits the reaction [Deoxycholic Acid results in increased expression of CCND1 protein] (PMID 17431217)
- ursodoxicoltaurine inhibits the reaction [Deoxycholic Acid results in increased expression of CCND1 protein] (PMID 17431217)
- [gluconic acid co-treated with Deoxycholic Acid] results in increased expression of CSF1R mRNA (PMID 16556975)
- Deoxycholic Acid results in decreased expression of and results in decreased activity of CYP2B1 protein (PMID 10453939)
- Ursodeoxycholic Acid inhibits the reaction [Deoxycholic Acid results in decreased expression of and results in decreased activity of CYP2B1 protein] (PMID 10453939)
- Ursodeoxycholic Acid inhibits the reaction [Deoxycholic Acid results in decreased expression of CYP2C11 protein] (PMID 10453939)
- Ursodeoxycholic Acid inhibits the reaction [Deoxycholic Acid results in decreased expression of CYP2C6 protein] (PMID 10453939)
- Deoxycholic Acid results in decreased expression of and results in decreased activity of CYP2E1 protein (PMID 10453939)
- Ursodeoxycholic Acid inhibits the reaction [Deoxycholic Acid results in decreased expression of and results in decreased activity of CYP2E1 protein] (PMID 10453939)
- [CYP3A23-3A1 gene mutant form co-treated with CYP3A2 gene mutant form] results in increased abundance of Deoxycholic Acid (PMID 34461081)
- Deoxycholic Acid results in decreased expression of and results in decreased activity of CYP3A2 protein (PMID 10453939)
- Ursodeoxycholic Acid inhibits the reaction [Deoxycholic Acid results in decreased expression of and results in decreased activity of CYP3A2 protein] (PMID 10453939)
- Ursodeoxycholic Acid inhibits the reaction [Deoxycholic Acid results in decreased expression of CYP3A2 mRNA] (PMID 10453939)
- Ursodeoxycholic Acid inhibits the reaction [Deoxycholic Acid results in decreased expression of CYP4A1 protein] (PMID 10453939)
- [gluconic acid co-treated with Deoxycholic Acid] results in increased expression of CYP4A8 mRNA (PMID 16556975)
- [gluconic acid co-treated with Deoxycholic Acid] results in increased expression of GRK2 mRNA (PMID 16556975)
- [gluconic acid co-treated with Deoxycholic Acid] results in increased expression of HOXA1 mRNA (PMID 16556975)
- Deoxycholic Acid inhibits the reaction [[Lipopolysaccharides co-treated with IFNG protein] results in increased abundance of Nitric Oxide] (PMID 12620498)
- [gluconic acid co-treated with Deoxycholic Acid] results in increased expression of KCNC1 mRNA (PMID 16556975)
- [gluconic acid co-treated with Deoxycholic Acid] results in increased expression of LPL mRNA (PMID 16556975)
- [gluconic acid co-treated with Deoxycholic Acid] results in increased expression of MDH1 mRNA (PMID 16556975)
- [gluconic acid co-treated with Deoxycholic Acid] results in increased expression of MDH2 mRNA (PMID 16556975)
- [gluconic acid co-treated with Deoxycholic Acid] results in increased expression of NR1D2 mRNA (PMID 16556975)
- [Cholic Acids co-treated with Deoxycholic Acid] results in decreased expression of NR1H4 mRNA (PMID 28391356)
- [gluconic acid co-treated with Deoxycholic Acid] results in increased expression of PAK1 mRNA (PMID 16556975)
- [gluconic acid co-treated with Deoxycholic Acid] results in increased expression of PGAP2 mRNA (PMID 16556975)
- [gluconic acid co-treated with Deoxycholic Acid] results in increased expression of PRKAR1A mRNA (PMID 16556975)
- [gluconic acid co-treated with Deoxycholic Acid] results in increased expression of PRKCA mRNA (PMID 16556975)
- [gluconic acid co-treated with Deoxycholic Acid] results in increased expression of PTGES mRNA (PMID 16556975)
- [gluconic acid co-treated with Deoxycholic Acid] results in increased expression of PTPN2 mRNA (PMID 16556975)
- [gluconic acid co-treated with Deoxycholic Acid] results in increased expression of RARA mRNA (PMID 16556975)
- [gluconic acid co-treated with Deoxycholic Acid] results in increased expression of RXRG mRNA (PMID 16556975)
- [gluconic acid co-treated with Deoxycholic Acid] results in increased expression of SEMA6C mRNA (PMID 16556975)
- [gluconic acid co-treated with Deoxycholic Acid] results in increased expression of SIRPA mRNA (PMID 16556975)
- [Cholic Acids co-treated with Deoxycholic Acid] results in decreased expression of SLC10A1 mRNA (PMID 28391356)
- [gluconic acid co-treated with Deoxycholic Acid] results in increased expression of SLC15A2 mRNA (PMID 16556975)
- [gluconic acid co-treated with Deoxycholic Acid] results in increased expression of SLC22A8 mRNA (PMID 16556975)
- [gluconic acid co-treated with Deoxycholic Acid] results in increased expression of SSTR3 mRNA (PMID 16556975)
- Ursodeoxycholic Acid inhibits the reaction [Deoxycholic Acid results in increased expression of TP53 mRNA] (PMID 20137712)
- [gluconic acid co-treated with Deoxycholic Acid] results in increased expression of UBE2I mRNA (PMID 16556975)
- [gluconic acid co-treated with Deoxycholic Acid] results in increased expression of VAMP2 mRNA (PMID 16556975)
- [gluconic acid co-treated with Deoxycholic Acid] results in increased expression of VAX2 mRNA (PMID 16556975)

Effects on cell and tissue processes:
- Deoxycholic Acid inhibits the reaction [Ethinyl Estradiol results in increased alkaline phosphatase activity], in Serum (PMID 27743861)
- Deoxycholic Acid results in increased apoptotic DNA fragmentation, in Hepatocytes, Cells, Cultured (PMID 10510466)
- Ursodeoxycholic Acid inhibits the reaction [Deoxycholic Acid results in increased apoptotic DNA fragmentation], in Hepatocytes, Cells, Cultured (PMID 10510466)
- Deoxycholic Acid results in increased apoptotic process, in Mitochondria, Liver (PMID 9562975)
- Deoxycholic Acid results in increased apoptotic process, in Hepatocytes (PMID 9637713)
- Deoxycholic Acid results in increased apoptotic process, in Hepatocytes, Cells, Cultured (PMID 10510466, 17431217, 20137712)
- [Deoxycholic Acid results in increased expression of CCND1 protein] which results in increased apoptotic process, in Hepatocytes, Cells, Cultured (PMID 17431217)
- TP53 protein affects the reaction [[Deoxycholic Acid results in increased expression of CCND1 protein] which results in increased apoptotic process], in Hepatocytes, Cells, Cultured (PMID 17431217)
- Ursodeoxycholic Acid affects the reaction [Deoxycholic Acid results in increased apoptotic process], in Mitochondria, Liver (PMID 9562975)
- Ursodeoxycholic Acid inhibits the reaction [Deoxycholic Acid results in increased apoptotic process], in Hepatocytes (PMID 9637713)
- Ursodeoxycholic Acid inhibits the reaction [Deoxycholic Acid results in increased apoptotic process], in Hepatocytes, Cells, Cultured (PMID 10510466, 17431217, 20137712)
- ursodoxicoltaurine inhibits the reaction [Deoxycholic Acid results in increased apoptotic process], in Hepatocytes, Cells, Cultured (PMID 17431217)
- Deoxycholic Acid results in increased arachidonic acid metabolic process, in Colon, Intestinal Mucosa (PMID 6438153)
- [Deoxycholic Acid results in increased arachidonic acid metabolic process] which results in increased secretion of Arachidonic Acid, in Colon, Intestinal Mucosa (PMID 6438153)
- [[Cholic Acids co-treated with Deoxycholic Acid] results in increased susceptibility to Chlorpromazine] which results in decreased ATP biosynthetic process, in Liver (PMID 28391356)
- [[2,3,5,4'-tetrahydroxystilbene-2-O-beta-D-glucopyranoside co-treated with Emodin] affects bile acid metabolic process] which results in increased abundance of Deoxycholic Acid, in Liver (PMID 35753641)
- [Cholic Acid affects bile acid metabolic process] which results in increased abundance of Deoxycholic Acid, in Feces (PMID 35584729)
- [Cholic Acid affects bile acid metabolic process] which results in increased abundance of Deoxycholic Acid, in Cecum, Gastrointestinal Contents (PMID 35584729)
- [Cholic Acid affects bile acid metabolic process] which results in increased abundance of Deoxycholic Acid, in Colon, Gastrointestinal Contents (PMID 35584729)
- [Cholic Acid affects bile acid metabolic process] which results in increased abundance of Deoxycholic Acid, in Ileum, Intestinal Mucosa (PMID 35584729)
- [Cholic Acid affects bile acid metabolic process] which results in increased abundance of Deoxycholic Acid, in Colon, Intestinal Mucosa (PMID 35584729)
- [Colistin affects bile acid metabolic process] which results in increased metabolism of Deoxycholic Acid, in Feces (PMID 36074177)
- [Isoniazid results in increased bile acid metabolic process] which results in increased abundance of Deoxycholic Acid, in Liver (PMID 32673658)
- [Isoniazid results in increased bile acid metabolic process] which results in increased abundance of Deoxycholic Acid, in Serum (PMID 32673658)
- [pyridoxal isonicotinoyl hydrazone results in increased bile acid metabolic process] which results in increased abundance of Deoxycholic Acid, in Liver (PMID 32673658)
- [Saccharin affects bile acid metabolic process] which results in increased abundance of Deoxycholic Acid, in Feces (PMID 35588986)
- [Tobramycin affects bile acid metabolic process] which results in increased metabolism of Deoxycholic Acid, in Feces (PMID 36074177)
- Vancomycin inhibits the reaction [[Cholic Acid affects bile acid metabolic process] which results in increased abundance of Deoxycholic Acid], in Feces (PMID 35584729)
- Vancomycin inhibits the reaction [[Cholic Acid affects bile acid metabolic process] which results in increased abundance of Deoxycholic Acid], in Cecum, Gastrointestinal Contents (PMID 35584729)
- [Troglitazone results in decreased bile acid secretion] which results in increased abundance of Deoxycholic Acid, in Serum (PMID 29146462)
- Deoxycholic Acid results in increased DNA synthesis involved in DNA replication, in Colon, Intestinal Mucosa (PMID 6438153)
- Indomethacin promotes the reaction [Deoxycholic Acid results in increased DNA synthesis involved in DNA replication], in Colon, Intestinal Mucosa (PMID 6438153)
- phenidone inhibits the reaction [Deoxycholic Acid results in increased DNA synthesis involved in DNA replication], in Colon, Intestinal Mucosa (PMID 6438153)
- [paclobutrazol affects linoleic acid metabolic process] which results in decreased abundance of Deoxycholic Acid, in Serum (PMID 35298131)
- Deoxycholic Acid results in increased lipid oxidation, in Colon, Intestinal Mucosa (PMID 6438153)
- [Deoxycholic Acid results in increased lipid oxidation] which results in increased abundance of Malondialdehyde, in Colon, Intestinal Mucosa (PMID 6438153)
- Indomethacin inhibits the reaction [Deoxycholic Acid results in increased lipid oxidation], in Colon, Intestinal Mucosa (PMID 6438153)
- Indomethacin inhibits the reaction [[Deoxycholic Acid results in increased lipid oxidation] which results in increased abundance of Malondialdehyde], in Colon, Intestinal Mucosa (PMID 6438153)
- phenidone inhibits the reaction [Deoxycholic Acid results in increased lipid oxidation], in Colon, Intestinal Mucosa (PMID 6438153)
- phenidone inhibits the reaction [[Deoxycholic Acid results in increased lipid oxidation] which results in increased abundance of Malondialdehyde], in Colon, Intestinal Mucosa (PMID 6438153)
- Deoxycholic Acid results in increased lipoxygenase pathway, in Colon, Intestinal Mucosa (PMID 6438153)
- [Deoxycholic Acid results in increased lipoxygenase pathway] which results in increased abundance of 12-Hydroxy-5,8,10,14-eicosatetraenoic Acid, in Colon, Intestinal Mucosa (PMID 6438153)
- Indomethacin promotes the reaction [Deoxycholic Acid results in increased lipoxygenase pathway], in Colon, Intestinal Mucosa (PMID 6438153)
- Indomethacin promotes the reaction [[Deoxycholic Acid results in increased lipoxygenase pathway] which results in increased abundance of 12-Hydroxy-5,8,10,14-eicosatetraenoic Acid], in Colon, Intestinal Mucosa (PMID 6438153)
- phenidone inhibits the reaction [Deoxycholic Acid results in increased lipoxygenase pathway], in Colon, Intestinal Mucosa (PMID 6438153)
- phenidone inhibits the reaction [[Deoxycholic Acid results in increased lipoxygenase pathway] which results in increased abundance of 12-Hydroxy-5,8,10,14-eicosatetraenoic Acid], in Colon, Intestinal Mucosa (PMID 6438153)
- Deoxycholic Acid results in increased ornithine catabolic process, by decarboxylation, in Colon, Intestinal Mucosa (PMID 6438153)
- Indomethacin promotes the reaction [Deoxycholic Acid results in increased ornithine catabolic process, by decarboxylation], in Colon, Intestinal Mucosa (PMID 6438153)
- phenidone inhibits the reaction [Deoxycholic Acid results in increased ornithine catabolic process, by decarboxylation], in Colon, Intestinal Mucosa (PMID 6438153)
- dazoxiben inhibits the reaction [Deoxycholic Acid results in increased prostanoid biosynthetic process], in Colon, Intestinal Mucosa (PMID 6438153)
- dazoxiben inhibits the reaction [[Deoxycholic Acid results in increased prostanoid biosynthetic process] which results in increased abundance of Thromboxane B2], in Colon, Intestinal Mucosa (PMID 6438153)
- Deoxycholic Acid results in increased prostanoid biosynthetic process, in Colon, Intestinal Mucosa (PMID 6438153)
- [Deoxycholic Acid results in increased prostanoid biosynthetic process] which results in increased abundance of Dinoprostone, in Colon, Intestinal Mucosa (PMID 6438153)
- [Deoxycholic Acid results in increased prostanoid biosynthetic process] which results in increased abundance of Thromboxane B2, in Colon, Intestinal Mucosa (PMID 6438153)
- Indomethacin inhibits the reaction [Deoxycholic Acid results in increased prostanoid biosynthetic process], in Colon, Intestinal Mucosa (PMID 6438153)
- Indomethacin inhibits the reaction [[Deoxycholic Acid results in increased prostanoid biosynthetic process] which results in increased abundance of Dinoprostone], in Colon, Intestinal Mucosa (PMID 6438153)
- Indomethacin inhibits the reaction [[Deoxycholic Acid results in increased prostanoid biosynthetic process] which results in increased abundance of Thromboxane B2], in Colon, Intestinal Mucosa (PMID 6438153)
- phenidone inhibits the reaction [Deoxycholic Acid results in increased prostanoid biosynthetic process], in Colon, Intestinal Mucosa (PMID 6438153)
- phenidone inhibits the reaction [[Deoxycholic Acid results in increased prostanoid biosynthetic process] which results in increased abundance of Dinoprostone], in Colon, Intestinal Mucosa (PMID 6438153)
- phenidone inhibits the reaction [[Deoxycholic Acid results in increased prostanoid biosynthetic process] which results in increased abundance of Thromboxane B2], in Colon, Intestinal Mucosa (PMID 6438153)
- [Thioacetamide affects regulation of bile acid metabolic process] which results in decreased abundance of Deoxycholic Acid, in Liver (PMID 26222700)
- [Thioacetamide affects regulation of bile acid metabolic process] which results in increased abundance of Deoxycholic Acid, in Serum (PMID 26222700)
- Deoxycholic Acid results in decreased regulation of mitochondrial membrane potential, in Mitochondria, Liver (PMID 9562975)
- Deoxycholic Acid results in decreased regulation of mitochondrial membrane potential, in Hepatocytes, Cells, Cultured (PMID 10510466)
- Ursodeoxycholic Acid inhibits the reaction [Deoxycholic Acid results in decreased regulation of mitochondrial membrane potential], in Mitochondria, Liver (PMID 9562975)
- Ursodeoxycholic Acid inhibits the reaction [Deoxycholic Acid results in decreased regulation of mitochondrial membrane potential], in Hepatocytes, Cells, Cultured (PMID 10510466)
- Deoxycholic Acid results in increased response to oxidative stress, in Mitochondria, Liver (PMID 9562975)
- Ursodeoxycholic Acid inhibits the reaction [Deoxycholic Acid results in increased response to oxidative stress], in Mitochondria, Liver (PMID 9562975)
- [Deoxycholic Acid results in increased transepithelial transport] which results in increased transport of Ions, in Cecum, Intestinal Mucosa (PMID 35584729)
- [Deoxycholic Acid results in increased transepithelial transport] which results in increased transport of Ions, in Colon, Intestinal Mucosa (PMID 35584729)
- [Deoxycholic Acid results in increased transepithelial transport] which results in increased transport of lucifer yellow, in Cecum, Intestinal Mucosa (PMID 35584729)
- [Deoxycholic Acid results in increased transepithelial transport] which results in increased transport of lucifer yellow, in Colon, Intestinal Mucosa (PMID 35584729)
- Deoxycholic Acid inhibits the reaction [nothofagin inhibits the reaction [Phenylephrine results in increased vasoconstriction]], in Kidney (PMID 32554038)
